Level of organisation: Cellular
Component: process follicle-stimulating hormone secretion (GO:0046884), object Follicle stimulating hormone (CHEBI:81569), action decreased
Upstream events: Increased, secretion of GnRH from hypothalamus
Downstream events: Hyperplasia, ovarian stromal cells; Hyperplasia, ovarian epithelium

Name: Increased, secrection of FSH from anterior pituitary
Key event 1049, AOP-Wiki

Part of:
- Antiestrogen activity leading to ovarian adenomas and granular cell tumors in the mouse (AOP 165, as key event)